Relations of Homo sapiens BCRP5 in Comparative Toxicogenomics Database, through Pathway Commons

BCRP5 is affected by zoledronic acid [PMID 24714768].